Hepatic cholesterol synthesis and catabolism enzymes, uptake receptors, BA transport systems, phase II detoxification enzymes, and nuclear receptors investigated in this study
Dysregulated Bile Acid Synthesis, Metabolism and Excretion in a High Fat-Cholesterol Diet-Induced Fibrotic Steatohepatitis in Rats. Xiaofang Jia, et al. Dig Dis Sci. 2013;58(8):2212-2222. PMC3731517, F6

Hepatic cholesterol synthesis and catabolism enzymes, uptake receptors, BA transport systems, phase II detoxification enzymes, and nuclear receptors investigated in this study. HMG-CoA R is the rate-limiting enzyme of cholesterol biosynthesis. CYP7A1 represents the key enzyme for the catabolism of cholesterol to BA in the classic pathway, followed by CYP8B1. The alternative pathway is initially catalyzed by CYP27A1, followed by CYP7B1. LDLR and LRP1 contribute to controlling the serum cholesterol level by removing cholesterol-contained lipoproteins from the bloodstream. Canalicular BA export is largely mediated by BSEP. Alternative BA export is mediated via basolateral MRP3. The phase II conjugation is mediated by UGT1A1 and SULT2A1. Nuclear receptors such as LXRα, FXR, PXR and CAR coordinately regulate BA homeostasis. The changes in these markers in the liver of the HFC diet-induced fibrotic steatohepatitis rat model were indicated using arrows. Dotted black arrows denote expected suppression of cholesterol synthesis and uptake from blood after HFC-diet feeding. Solid black arrows denote abnormal alterations observed in this model. Dotted gray arrows denote presumptions from all these findings. BA bile acid, BA-SO 3 sulfated BA, Bili bilirubin, Bili-Glc glucuronidated bilirubin, BSEP bile salt export pump, CA cholic acid, CAR constitutive androstane receptor, CDCA chenodeoxycholic acid, CYP7A1 cholesterol 7α-hydroxylase, CYP8B1 sterol 12α-hydroxylase, CYP27A1 sterol 27-hydroxylase, CYP7B1 oxysterol 7α-hydroxylase, FXR farnesoid X receptor, HFC high fat-cholesterol, HMG-CoA R 3-hydroxy-3-methylglutaryl CoA reductase, LDLR low-density lipoprotein receptor, LRP1 low-density lipoprotein receptor-related protein-1, LXRα liver X receptor-α, MRP3 multidrug resistance-associated protein-3, PXR pregnane X receptor, SULT2A1 sulfotransferase 2A1, UGT1A1 UDP-glucuronosyltransferase 1A1

Automatic matches of the figure's words to Homo sapiens gene names (unchecked): CYP8B1, CYP7A1, CYP27A1, LDLR, CYP7B1, LRP1, UGT1A1, SULT2A1
